Candidate Homo sapiens genes, from OCR of the figure and alias matching: EGFR, IQGAP1, PDK1

Caption: IQGAP1 binds receptor tyrosine kinases (RTK) like EGFR [] directly or indirectly to signal the formation of specialized scaffolds, which regulate cell homeostasis through dynamic phosphorylation [, , , ]. Deregulation of IQGAP1’s signal dynamics can tilt the IQGAP1-mTORC1-Akt1-MAPK pathway to the left or to the right (red arrows with multiple heads) [, , , ]. If tilted to the left via down regulation of IQGAP1 and/or persistence of the un-phosphorylated form and deregulation of the MAPK signal, it leads to increased β-cell size [] and apoptosis and thus diabetes resulting from loss of β-cells, and explaining why IQGAP1 expression is down regulated in β-cells from a population of diabetic patients. If the pathway is tilted to the right via overexpression of IQGAP1 and/or persistence of the phospho-form and chronic Akt activity, it leads to transformed phenotypes [, ], leading to cancer initiation as well as diabetes, resulting from undifferentiated β-cells. Therefore, the nature of the deregulation in the pathway defines different subsets of patients and might be useful for developing personalized medicine.
Paper: A Molecular Rheostat at the Interface of Cancer and Diabetes. Mahasin A. Osman, et al. Biochim Biophys Acta. ;1836(1):166-176. PMC3667713, F4
Pathway figure: Molecular Rheostat at the Interface of Cancer and Diabetes
